2'-deamino-2'-hydroxyneamine 1-alpha-D-kanosaminyltransferase
Rhea reaction RHEA:35795

Enzyme classification: EC 2.4.1.301, 2'-deamino-2'-hydroxyneamine 1-alpha-D-kanosaminyltransferase
Equation: 2'-deamino-2'-hydroxyneamine + UDP-alpha-D-kanosamine = kanamycin A + UDP + H(+)
Left side:
- 2'-deamino-2'-hydroxyneamine [2'-deamino-2'-hydroxyneamine(3+)]: CHEBI:67213; formula C12H28N3O7, charge 3; SMILES [NH3+]C[C@H]1O[C@H](O[C@H]2[C@H](O)[C@@H](O)[C@H]([NH3+])C[C@@H]2[NH3+])[C@H](O)[C@@H](O)[C@@H]1O
- UDP-alpha-D-kanosamine [UDP-α-D-kanosamine(1−)]: CHEBI:71964; formula C15H24N3O16P2, charge -1; SMILES [NH3+][C@@H]1[C@@H](O)[C@@H](OP(=O)([O-])OP(=O)([O-])OC[C@H]2O[C@@H](n3ccc(=O)[nH]c3=O)[C@H](O)[C@@H]2O)O[C@H](CO)[C@H]1O
Right side:
- kanamycin A [kanamycin A(4+)]: CHEBI:58214; formula C18H40N4O11, charge 4; SMILES [NH3+]C[C@H]1O[C@H](O[C@H]2[C@H](O)[C@@H](O[C@H]3O[C@H](CO)[C@@H](O)[C@H]([NH3+])[C@H]3O)[C@H]([NH3+])C[C@@H]2[NH3+])[C@H](O)[C@@H](O)[C@@H]1O
- UDP [UDP(3−)]: CHEBI:58223; formula C9H11N2O12P2, charge -3; SMILES O=c1ccn([C@@H]2O[C@H](COP(=O)([O-])OP(=O)([O-])[O-])[C@@H](O)[C@H]2O)c(=O)[nH]1
- H(+) [hydron]: CHEBI:15378; formula H, charge 1; SMILES [H+]
Reaction SMILES (left to right): [NH3+]C[C@H]1O[C@H](O[C@H]2[C@H](O)[C@@H](O)[C@H]([NH3+])C[C@@H]2[NH3+])[C@H](O)[C@@H](O)[C@@H]1O.[NH3+][C@@H]1[C@@H](O)[C@@H](OP(=O)([O-])OP(=O)([O-])OC[C@H]2O[C@@H](N3C=CC(=O)NC3=O)[C@H](O)[C@@H]2O)O[C@H](CO)[C@H]1O>>[NH3+]C[C@H]1O[C@H](O[C@H]2[C@H](O)[C@@H](O[C@H]3O[C@H](CO)[C@@H](O)[C@H]([NH3+])[C@H]3O)[C@H]([NH3+])C[C@@H]2[NH3+])[C@H](O)[C@@H](O)[C@@H]1O.O=C1C=CN([C@@H]2O[C@H](COP(=O)([O-])OP(=O)([O-])[O-])[C@@H](O)[C@H]2O)C(=O)N1.[H+]
Status: approved, chemically balanced.
Cross-references: MetaCyc RXN-13125; KEGG R10424

Enzymes curated in Swiss-Prot (1 proteins, 1 organisms):
- Streptomyces kanamyceticus: kanE, Alpha-D-kanosaminyltransferase (Q65CC7; experimental; PMID:21983602)

Literature: PMID:19911031, PMID:22374809, PMID:21983602
